A drug

## Properties
Formula: C22H27N3O3S
Exact mass: 413.1773
Mol weight: 413.5331

## Efficacy
Antiarrhythmic

## Interactions
Drug interaction

## Class
Cardiovascular agent
DG01653  Antiarrhythmics
DG01652  Class I antiarrhythmic agent
DG01650  Class Ic antiarrhythmic agent

Name of this drug: Ethacizine
KEGG drug D10503

## Classification
Anatomical Therapeutic Chemical (ATC) classification > C CARDIOVASCULAR SYSTEM > C01 CARDIAC THERAPY > C01B ANTIARRHYTHMICS, CLASS I AND III > C01BC Antiarrhythmics, class Ic > C01BC09 Ethacizine

## Comment
ATC code: C01BC09

## Cross-references
CAS: 33414-33-4
PubChem: 172232596
ChEMBL: CHEMBL1997663
